Ess2 (MGI:MGI:107854)
GO-CAM causal activity model. Organism: Mus musculus.

Other statements:
- Ess2 (located in nucleus) [direct assay: PMID 9499415]